SdaR regulon
Azotobacter vinelandii AvOP, RegPrecise 3

Biological process: Glucarate utilization; Galactarate utilization
Regulator family: GntR/Others
Regulator locus tag: Avin_26860
Regulog: SdaR - Pseudomonadaceae
Regulator type: Transcription factor
Size: 1 genes in 1 operons
Method: comparative genomics reconstruction; positions are relative to the first gene's start codon

Regulated operons:
Operon sdaR
  Site: ATAATGTCAGACAACCT at -31 (score 4.8)
  sdaR (Avin_26860): Predicted regulator of D-glucarate/D-galactarate utilization, GntR family
